Protein: RG1 (protein phosphatase 1 regulatory subunit 3A)
Species: Oryctolagus cuniculus
Database: PhosphoSitePlus regulatory sites
Protein type: Membrane protein, integral; Protein phosphatase, regulatory subunit
UniProt: Q00756

Modified sites with a known effect (2):
- S48 phosphorylation: PQPSRRGsESSEEVY | function: enzymatic activity, induced | PMID 8175660
- S67 phosphorylation: SSGGRRVsFADNFGF | function: molecular association, regulation | protein binding: PPP1CA (disrupted) | PMID 10657242
